Organism: Mus musculus

Receptors in cell-cell communication lists:
- Itga6 (Integrin alpha-6): listed by Cain 2020, CellTalkDB, ConnectomeDB2025, LIANA mouse consensus, NicheNet v1, Skelly 2018; inferred from the human pair; PMID 27699237, 10825303, 15361064
- Itgav (Integrin alpha-V): listed by Cain 2020, CellTalkDB, ConnectomeDB2025, LIANA mouse consensus, NicheNet v1, Skelly 2018; inferred from the human pair; PMID 11162558, 15361064
- Itgb1 (Integrin beta-1): listed by Cain 2020, CellTalkDB, ConnectomeDB2025, LIANA mouse consensus, NicheNet v1, Skelly 2018; inferred from the human pair; PMID 15361064, 10825303
- Itgb5 (Integrin beta-5): listed by Cain 2020, CellTalkDB, ConnectomeDB2025, LIANA mouse consensus, NicheNet v1, Skelly 2018; inferred from the human pair; PMID 16373656, 11162558
- Itga3 (Integrin alpha-3): listed by Cain 2020, ConnectomeDB2025, LIANA mouse consensus, NicheNet v1, Skelly 2018; inferred from the human pair; predicted; PMID 15361064
- Cdh1 (Cadherin-1): listed by NicheNet v1; predicted
- Itga1 (Integrin alpha-1): listed by ConnectomeDB2025; inferred from the human pair; PMID 15361064

Ligand: Adam9
Protein name: Disintegrin and metalloproteinase domain-containing protein 9